Cdan1 (MGI:MGI:1916218)
GO-CAM causal activity model. Organism: Mus musculus.

Annotated activities:
- Cdan1 acts causally upstream of or within chromatin organization [GO_REF:0000008]
- Cdan1 acts causally upstream of or within nuclear envelope organization [PMID 12434312]
- Cdan1 acts causally upstream of or within intracellular protein localization [GO_REF:0000008]
- Cdan1 has no recorded molecular function [GO_REF:0000015]
Other statements:
- Cdan1 (located in endomembrane system) [PMID 21364188]
- Cdan1 (located in nucleus) [GO_REF:0000008]